SynGO synapse annotation of Ntng1
Organism: Mus musculus
Type: Gene Ontology causal activity model
Rationale: Post-tetanic potentiation (PTP) at the TA-CA1 synapses was impaired in netrin-G1-KO. fEPSP potentiation by PDBu (a PKC activator; 0.4 μm) was reduced at TA-CA1 synapses in netrin-G1-KO. LTP induced by TBuS (an LTP-stimulation protocol) at the TA-CA1 synapses was attenuated in netrin-G1-KO. Synaptic potentiation following consecutive four TBuS trains was decreased in netrin-G1-KO.. Experimental description: Materials and Methods Electrophysiology. Mice were deeply anesthetized with halothane (Takeda) and killed by decapitation.
Gene products: Ntng1

Annotated activities:
1. activity of Ntng1 [field potential recording, knockout: PMID 25411505]
   part of: modulation of chemical synaptic transmission (occurs in glutamatergic synapse (part of hippocampal formation)) [PMID 25411505]